Molecular Characterization of XX Maleness
Molecular Characterization of XX Maleness. Romina P. Grinspon, et al. Int J Mol Sci. 2019 Dec;20(23):6089. PMC6928850, F1

Sex differentiation during embryonic and foetal life in mammals: the mesonephros and the coelomic epithelium are stabilized and their cells proliferate, in response to the action of GATA4, EMX2, CBX2, LHX9 and WT1 -which upregulate SF1-, SIX1 and SIX4, TCF21 and members of the IGF family, to form the undifferentiated gonad. In XY foetuses, SRY expression is triggered by MAP3K4, GATA4, JMJDA1, WT1 and SF1; SRY upregulates SOX9 and other SOX family members. SOX9, PGD2 and FGF9 establish a positive feed-forward loop, which increases SOX9 expression, which prevails over DAX1, FOXL2, WNT4 and RSPO1, thus promoting testicular differentiation. The developing testis secretes testosterone and anti-Müllerian hormone (AMH), responsible for male differentiation of internal and external genitalia; testosterone can be transformed into dihydrotestosterone (DHT), a more potent androgen, through the action of the enzyme 5α-reductase (5α-Red); both testosterone and DHT act on the same androgen receptor (AR). In the XX foetuses, due to the absence of SRY, SOX9 expression remains low and is overcome by DAX1, FOXL2, WNT4 and RSPO1, which upregulate β-catenin; a feed-forward loop between these pro-ovarian factors is established, resulting in the differentiation of the female gonad. Since the ovary does not secrete androgens and AMH, internal and external genitalia develop through the female pathway. Modified with permission from Rey and Grinspon, 2011 []. Copyright 2010 Elsevier Ltd.

Automatic matches of the figure's words to Homo sapiens gene names (unchecked): EMX2, GATA4, C2, LHX9, WT1, SF1, SIX1, SIX4, IGF1R, TCF21, INSR, CTNNB1, SRY, FOXL2, FST, WNT4, RSPO1, SOX9, FGF9, SOX3, SOX8, SOX13, SOX10, DMRT1, STAR, DHCR7, POR, AMH, AR, AMHR2
Automatic matches of the figure's words to Mus musculus gene names (unchecked): Emx2, Gata4, C2, Lhx9, Wt1, Sf1, Six1, Six4, Igf1r, Tcf21, Insr, Insrr, Ctnnb1, Sry, Foxl2, Fst, Wnt4, Rspo1, Sox9, Fgf9, Sox3, Sox8, Sox13, Sox10, Dmrt1, Star, Dhcr7, Por, Amh, Ar, Amhr2
